A pathway curated in 55 organisms.

Members:
- Trehalose-6-phosphate synthase (EC 2.4.1.15), 27 proteins: D-glucose 6-phosphate + UDP-alpha-D-glucose = alpha,alpha-trehalose 6-phosphate + UDP + H(+)
- Trehalose-6-phosphate synthase (EC 2.4.1.15, 2.4.1.347), 16 proteins: ADP-alpha-D-glucose + D-glucose 6-phosphate = alpha,alpha-trehalose 6-phosphate + ADP + H(+); CDP-alpha-D-glucose + D-glucose 6-phosphate = alpha,alpha-trehalose 6-phosphate + CDP + H(+); GDP-alpha-D-glucose + D-glucose 6-phosphate = alpha,alpha-trehalose 6-phosphate + GDP + H(+); TDP-alpha-D-glucose + D-glucose 6-phosphate = 5-methyl-UDP + alpha,alpha-trehalose 6-phosphate + H(+); D-glucose 6-phosphate + UDP-alpha-D-glucose = alpha,alpha-trehalose 6-phosphate + UDP + H(+)
- Trehalose-phosphate phosphatase (EC 3.1.3.12), 12 proteins: alpha,alpha-trehalose 6-phosphate + H2O = alpha,alpha-trehalose + phosphate
- Malto-oligosyltrehalose trehalohydrolase (EC 3.2.1.141), 9 proteins: hydrolysis of (1->4)-alpha-D-glucosidic linkage in 4-alpha-D-[(1->4)-alpha-D-glucanosyl]n trehalose to yield trehalose and (1->4)-alpha-D-glucan.
- Trehalose-6-phosphate phosphatase (EC 3.1.3.12), 1 protein: alpha,alpha-trehalose 6-phosphate + H2O = alpha,alpha-trehalose + phosphate
- Probable trehalose-phosphate phosphatase (EC 3.1.3.12), 1 protein: alpha,alpha-trehalose 6-phosphate + H2O = alpha,alpha-trehalose + phosphate
- Trehalose-6-phosphate phosphatase-related protein (EC 3.1.3.12), 1 protein: alpha,alpha-trehalose 6-phosphate + H2O = alpha,alpha-trehalose + phosphate
- Probable trehalose-phosphate phosphatase 1 (EC 3.1.3.12), 1 protein: alpha,alpha-trehalose 6-phosphate + H2O = alpha,alpha-trehalose + phosphate
- Probable trehalose-phosphate phosphatase 10 (EC 3.1.3.12), 1 protein: alpha,alpha-trehalose 6-phosphate + H2O = alpha,alpha-trehalose + phosphate
- Probable trehalose-phosphate phosphatase 2 (EC 3.1.3.12), 1 protein: alpha,alpha-trehalose 6-phosphate + H2O = alpha,alpha-trehalose + phosphate
- Probable trehalose-phosphate phosphatase 3 (EC 3.1.3.12), 1 protein: alpha,alpha-trehalose 6-phosphate + H2O = alpha,alpha-trehalose + phosphate
- Probable trehalose-phosphate phosphatase 4 (EC 3.1.3.12), 1 protein: alpha,alpha-trehalose 6-phosphate + H2O = alpha,alpha-trehalose + phosphate
- Probable trehalose-phosphate phosphatase 5 (EC 3.1.3.12), 1 protein: alpha,alpha-trehalose 6-phosphate + H2O = alpha,alpha-trehalose + phosphate
- Probable trehalose-phosphate phosphatase 6 (EC 3.1.3.12), 1 protein: alpha,alpha-trehalose 6-phosphate + H2O = alpha,alpha-trehalose + phosphate
- Probable trehalose-phosphate phosphatase 7 (EC 3.1.3.12), 1 protein: alpha,alpha-trehalose 6-phosphate + H2O = alpha,alpha-trehalose + phosphate
- Probable trehalose-phosphate phosphatase 8 (EC 3.1.3.12), 1 protein: alpha,alpha-trehalose 6-phosphate + H2O = alpha,alpha-trehalose + phosphate
- Probable trehalose-phosphate phosphatase 9 (EC 3.1.3.12), 1 protein: alpha,alpha-trehalose 6-phosphate + H2O = alpha,alpha-trehalose + phosphate
- Trehalose-phosphate phosphatase A (EC 3.1.3.12), 1 protein: alpha,alpha-trehalose 6-phosphate + H2O = alpha,alpha-trehalose + phosphate
- Trehalose-phosphate phosphatase B (EC 3.1.3.12), 1 protein: alpha,alpha-trehalose 6-phosphate + H2O = alpha,alpha-trehalose + phosphate
- Probable trehalose-phosphate phosphatase C (EC 3.1.3.12), 1 protein: alpha,alpha-trehalose 6-phosphate + H2O = alpha,alpha-trehalose + phosphate
- Probable trehalose-phosphate phosphatase D (EC 3.1.3.12), 1 protein: alpha,alpha-trehalose 6-phosphate + H2O = alpha,alpha-trehalose + phosphate
- Probable trehalose-phosphate phosphatase E (EC 3.1.3.12), 1 protein: alpha,alpha-trehalose 6-phosphate + H2O = alpha,alpha-trehalose + phosphate
- Probable trehalose-phosphate phosphatase F (EC 3.1.3.12), 1 protein: alpha,alpha-trehalose 6-phosphate + H2O = alpha,alpha-trehalose + phosphate
- Probable trehalose-phosphate phosphatase G (EC 3.1.3.12), 1 protein: alpha,alpha-trehalose 6-phosphate + H2O = alpha,alpha-trehalose + phosphate
- Probable trehalose-phosphate phosphatase H (EC 3.1.3.12), 1 protein: alpha,alpha-trehalose 6-phosphate + H2O = alpha,alpha-trehalose + phosphate
- Probable trehalose-phosphate phosphatase I (EC 3.1.3.12), 1 protein: alpha,alpha-trehalose 6-phosphate + H2O = alpha,alpha-trehalose + phosphate
- Probable trehalose-phosphate phosphatase J (EC 3.1.3.12), 1 protein: alpha,alpha-trehalose 6-phosphate + H2O = alpha,alpha-trehalose + phosphate
- Trehalose 6-phosphate phosphatase RA3 (EC 3.1.3.12), 1 protein: alpha,alpha-trehalose 6-phosphate + H2O = alpha,alpha-trehalose + phosphate
- Bifunctional trehalose-6-phosphate synthase/phosphatase (EC 2.4.1.15, 3.1.3.12), 1 protein: D-glucose 6-phosphate + UDP-alpha-D-glucose = alpha,alpha-trehalose 6-phosphate + UDP + H(+); alpha,alpha-trehalose 6-phosphate + H2O = alpha,alpha-trehalose + phosphate

Pathway: trehalose biosynthesis (glycan biosynthesis).
